Transcription factor: NPAS4 (neuronal PAS domain protein 4)
Organism: Homo sapiens
Source: CollecTRI
Content: signed transcription factor to target gene interactions collected from curated and text-mined resources

Repressed targets (1):
- MCU (mitochondrial calcium uniporter): ExTRI, NTNU curated; PMID 23774321

Targets with no sign in the literature, counted as activated by default (4):
- CDK5 (cyclin dependent kinase 5): ExTRI; PMID 23172225
- INS (insulin): ExTRI; PMID 23656887
- NPAS4 (neuronal PAS domain protein 4): ExTRI; PMID 24291638
- RBFOX3 (RNA binding fox-1 homolog 3): ExTRI; PMID 23172225
